microcrystalline cellulose
Homo sapiens, Comparative Toxicogenomics Database, MeSH C109691

Interactions in context:
- microcrystalline cellulose inhibits the reaction [lipopolysaccharide, Escherichia coli O111 B4 results in increased expression of TNF mRNA] (PMID 21354485)
- microcrystalline cellulose inhibits the reaction [lipopolysaccharide, Escherichia coli O111 B4 results in increased secretion of TNF protein] (PMID 21354485)
